Quercetin
Xenopus laevis, Comparative Toxicogenomics Database, MeSH D011794

Quercetin results in decreased expression of mRNA:
- SCNN1A (PMID 15292045)

Interactions in context:
- Quercetin inhibits the reaction [Aldosterone results in increased expression of SCNN1A mRNA] (PMID 16129409)
- Quercetin inhibits the reaction [Sodium Chloride deficiency results in increased expression of SCNN1A mRNA] (PMID 15292045)
